Cross talk between focal adhesion kinase and cadherins: Role in regulating endothelial barrier function
Cross talk between focal adhesion kinase and cadherins: Role in regulating endothelial barrier function. Sadiqa K. Quadri. Microvasc Res. ;83(1):3-11. PMC3427140, Fig. 4

Upon disassembly of the cytoplasmic cell-adhesion complex, catenins are released and accumulate in the cytoplasm. β-Catenin (β) is then sequestered by the adenomatous polyposis coli (APC)–axin–glycogen synthase kinase 3β (GSK-3β) complex and phosphorylated by GSK-3β. Phosphorylated β-catenin is specifically bound by βTrCP, a subunit of the E3 ubiquitin-ligase complex, which ubiquitylates β-catenin and thereby marks it for rapid proteosomal degradation. However, on activation of the WNT signalling pathway, GSK-3β is repressed, and β-catenin is no longer phosphorylated. β-catenin translocates to the nucleus where, together with the TCF/LEF1 transcription factors, it modulates the expression of several target genes. Transcriton factor KLF4 interacts with β-catenin and inhibits Wnt signaling pathway.

Candidate Homo sapiens genes, from OCR of the figure and alias matching: GSK3B, APC, KLF4, CTNNB1
